Pathway: GMP biosynthesis
Organism: Salinibacter ruber (strain DSM 13855 / M31)

Class: Purine metabolism

Sub-pathway: GMP from XMP (L-Gln route)
Step 1 of 1: GMP synthase [glutamine-hydrolyzing], gene guaA (SRU_2075), UniProt Q2S0V0, EC 6.3.5.2
  XMP + L-glutamine + ATP + H2O = GMP + L-glutamate + AMP + diphosphate + 2 H(+) [RHEA:11680]
  Evidence for the pathway: by sequence model
